Pathway: isopentenyl diphosphate biosynthesis via DXP pathway
Organism: Shewanella sp. (strain MR-4)

Class: Isoprenoid biosynthesis

Sub-pathway: isopentenyl diphosphate from 1-deoxy-D-xylulose 5-phosphate
Step 1 of 6: 1-deoxy-D-xylulose 5-phosphate reductoisomerase, gene dxr (Shewmr4_2635), UniProt Q0HGW1, EC 1.1.1.267
  1-deoxy-D-xylulose 5-phosphate + NADPH + H(+) => 2-C-methyl-D-erythritol 4-phosphate + NADP(+) [RHEA:13717]
  Cofactors: Mg(2+), Mn(2+)
  Function: Catalyzes the NADPH-dependent rearrangement and reduction of 1-deoxy-D-xylulose-5-phosphate (DXP) to 2-C-methyl-D-erythritol 4-phosphate (MEP).
  Evidence for the pathway: by sequence model
Step 3 of 6: 4-diphosphocytidyl-2-C-methyl-D-erythritol kinase, gene ispE (Shewmr4_3172), UniProt Q0HFC5, EC 2.7.1.148
  4-CDP-2-C-methyl-D-erythritol + ATP = 4-CDP-2-C-methyl-D-erythritol 2-phosphate + ADP + H(+) [RHEA:18437]
  Evidence for the pathway: by sequence model
Step 4 of 6: 2-C-methyl-D-erythritol 2,4-cyclodiphosphate synthase, gene ispF (Shewmr4_1118), UniProt Q0HL69, EC 4.6.1.12
  4-CDP-2-C-methyl-D-erythritol 2-phosphate = 2-C-methyl-D-erythritol 2,4-cyclic diphosphate + CMP [RHEA:23864]
  Cofactors: a divalent metal cation
  Evidence for the pathway: by sequence model
Step 5 of 6: 4-hydroxy-3-methylbut-2-en-1-yl diphosphate synthase (flavodoxin), gene ispG (Shewmr4_1228), UniProt Q0HKV9, EC 1.17.7.3
  (2E)-4-hydroxy-3-methylbut-2-enyl diphosphate + oxidized [flavodoxin] + H2O + 2 H(+) = 2-C-methyl-D-erythritol 2,4-cyclic diphosphate + reduced [flavodoxin] [RHEA:43604]
  Cofactors: [4Fe-4S] cluster
  Function: Converts 2C-methyl-D-erythritol 2,4-cyclodiphosphate (ME-2,4cPP) into 1-hydroxy-2-methyl-2-(E)-butenyl 4-diphosphate.
  Evidence for the pathway: by sequence model
